Brucella abortus O antigen biosynthesis (MetaCyc pathway; reactions matched in BKMS-react)

1. UDP-N-acetyl-alpha-D-quinovosamine + di-trans,octa-cis-undecaprenyl phosphate = N-acetyl-alpha-D-quinovosaminyl-diphospho-ditrans,octacis-undecaprenol + UMP
   enzyme:  (EC 2.7.8.M8)
   note: natural substrates
   ids: MetaCyc RXN-22423
2. GDP-alpha-D-mannose + N-acetyl-alpha-D-quinovosaminyl-diphospho-ditrans,octacis-undecaprenol = alpha-D-mannosyl-(1rarr3)-N-acetyl-beta-D-quinovosaminyl-diphospho-ditrans,octacis-undecaprenol + GDP + H+
   enzyme:  (EC 2.4.1)
   note: natural substrates
   ids: MetaCyc RXN2B4Q-42
3. GDP-alpha-D-mannose + alpha-D-mannosyl-(1rarr3)-N-acetyl-beta-D-quinovosaminyl-diphospho-ditrans,octacis-undecaprenol = alpha-D-Man-(1rarr3)-alpha-D-Man-(1rarr3)-beta-D-QuiNAc-PP-Und + GDP + H+
   enzyme:  (EC 2.4.1)
   note: natural substrates
   ids: MetaCyc RXN2B4Q-44
4. GDP-N-formyl-alpha-D-perosamine + alpha-D-Man-(1rarr3)-alpha-D-Man-(1rarr3)-beta-D-QuiNAc-PP-Und = alpha-D-Rha4NFo-(1rarr3)-alpha-D-Man-(1rarr3)-alpha-D-Man-(1rarr3)-beta-D-QuiNAc-PP-Und + GDP + H+
   enzyme:  (EC 2.4.1)
   note: natural substrates
   ids: MetaCyc RXN2B4Q-45
5. GDP-N-formyl-alpha-D-perosamine + alpha-D-Rha4NFo-(1rarr3)-alpha-D-Man-(1rarr3)-alpha-D-Man-(1rarr3)-beta-D-QuiNAc-PP-Und = alpha-D-Rha4NFo-(1rarr2)-alpha-D-Rha4NFo-(1rarr3)-alpha-D-Man-(1rarr3)-alpha-D-Man-(1rarr3)-beta-D-QuiNAc-PP-Und + GDP + H+
   enzyme:  (EC 2.4.1)
   note: natural substrates
   ids: MetaCyc RXN2B4Q-46
6. GDP-N-formyl-alpha-D-perosamine + alpha-D-Rha4NFo-(1rarr2)-alpha-D-Rha4NFo-(1rarr3)-alpha-D-Man-(1rarr3)-alpha-D-Man-(1rarr3)-beta-D-QuiNAc-PP-Und = Brucella abortus O antigen (A form) + GDP + H+
   enzyme:  (EC 2.4.1)
   note: natural substrates, protein
   ids: MetaCyc RXN2B4Q-47
7. ATP + H2O + Brucella abortus O antigen (A form) = ADP + phosphate + Brucella abortus O antigen (A form) + H+
   enzyme: no enzyme assigned
   note: natural substrates, protein
   ids: MetaCyc TRANS-RXN2B4Q-125
Gene names in square brackets are Swiss-Prot proteins with that EC number.